Curated chemical-gene interactions, Comparative Toxicogenomics Database
Organism: Homo sapiens

Effects on cell and tissue processes:
- the compound results in increased negative regulation of cell population proliferation, in Liver, Cell Line, Tumor (PMID 33459049)

Compound: voacristine (MeSH C049505)
